MNXR186724: 3-hydroxy-1,2-didehydro-2,3-dihydrotabersonine reductase

Reaction: a reduced two electron carrier + (3R)-1,2-didehydro-3-hydroxy-2,3-dihydrotabersonine = (3R)-3-Hydroxy-2,3-dihydrotabersonine + Acceptor
Not balanced or not checked.
EC numbers: 1.1.99.41 (3-hydroxy-1,2-didehydro-2,3-dihydrotabersonine reductase)

The same reaction in each source database:
- MetaCyc RXN-18621: N-demethylvindolidine + an oxidized electron carrier <= (3R)-3-hydroxy-1,2-didehydro-2,3-dihydrotabersonine + a reduced two electron carrier
- ModelSEED rxn46171: Acceptor + (3R)-3-hydroxy-2,3-dihydrotabersonine = Donor-H2 + (3R)-3-hydroxy-1,2-didehydro-2,3-dihydrotabersonine
